Gluten-driven immune activation leading to celiac disease in genetically predisposed individuals
Adverse outcome pathway 524, AOP-Wiki. Short name: Gluten-driven immune activation leading to celiac disease
OECD status: Under Review

Abstract:
Celiac disease is an immune-mediated disorder triggered by the ingestion of gluten in genetically susceptible individuals carrying human leukocyte antigen (HLA)-DQ2 or HLA-DQ8 molecules. This Adverse Outcome Pathway (AOP) describes the sequence of molecular and cellular events leading to celiac disease, beginning with key molecular initiating events (MIEs) and culminating in intestinal damage and disease manifestation.
The pathway is initiated by the formation of HLA-DQ2/8-gluten complexes, the generation of gluten-reactive T cell receptors, and the production of gluten- and transglutaminase 2 (TG2)-reactive B cell receptors. These MIEs facilitate the co-localization of gluten-reactive adaptive T-cells with antigen-presenting cells (APCs), an essential step in the immune response. This interaction triggers the activation of the innate immune response and subsequently leads to the activation of gluten-reactive CD4+ T cells. The cascade continues with the activation of gluten- and TG2-reactive B cells, which further amplifies the immune response and contributes to the disruption of the intestinal barrier. The final adverse outcome (AO) is the development of celiac disease, characterized by chronic intestinal inflammation, villous atrophy, and malabsorption.
The relationships between key events (KEs) in this AOP are supported by moderate levels of evidence, reflecting a well-characterized yet complex immunopathological process. Understanding this AOP provides valuable insights for risk assessment, the development of targeted therapies, and the refinement of strategies for gluten-related disorder management.

Events in order:
1. Molecular initiating event: Human leukocyte antigen DQ2/8-gluten complexes, formation [molecular level]
2. Molecular initiating event: Gluten-reactive T cell receptors, generation [molecular level]
3. Molecular initiating event: Gluten-reactive and transglutaminase 2 reactive B cell receptors, generation [molecular level]
4. Key event: Gluten reactive adaptive T-cells with antigen presenting cells, co-localization [cellular level]
5. Key event: Innate immune response, activation [cellular level]
6. Key event: Gluten-reactive CD4+ T cells, activation [cellular level]
7. Key event: Gluten-reactive B cells and transglutaminase 2-reactive B cells, activation [cellular level]
8. Key event: Intestinal barrier, disruption [organ level]
9. Adverse outcome: Celiac disease [individual level]

Causal links:
- Human leukocyte antigen DQ2/8-gluten complexes, formation -> Gluten reactive adaptive T-cells with antigen presenting cells, co-localization (adjacent, evidence moderate)
- Gluten-reactive and transglutaminase 2 reactive B cell receptors, generation -> Gluten reactive adaptive T-cells with antigen presenting cells, co-localization (adjacent, evidence moderate)
- Gluten-reactive T cell receptors, generation -> Gluten reactive adaptive T-cells with antigen presenting cells, co-localization (adjacent, evidence moderate)
- Gluten reactive adaptive T-cells with antigen presenting cells, co-localization -> Innate immune response, activation (adjacent, evidence moderate)
- Innate immune response, activation -> Gluten-reactive CD4+ T cells, activation (adjacent, evidence moderate)
- Gluten-reactive CD4+ T cells, activation -> Gluten-reactive B cells and transglutaminase 2-reactive B cells, activation (adjacent, evidence moderate)
- Gluten-reactive B cells and transglutaminase 2-reactive B cells, activation -> Intestinal barrier, disruption (adjacent, evidence moderate)
- Intestinal barrier, disruption -> Celiac disease (adjacent, evidence moderate)

Prototypical stressors: Gluten; Bacterial or viral Infections; Tissue transglutaminase 2 (TG2) enzyme activity

Taxa (evidence): human (high)
Life stages: All life stages (high)
Sex: Unspecific (high)

Background:
In 2017, the EFSA GMO Panel published a guidance document (EFSA, 2017) that, for the first time, outlined a specific risk assessment strategy to predict the capacity of innovative or novel proteins to trigger celiac disease. This strategy, characterized by an integrated, stepwise, case-by-case approach, was made possible due to the well-documented pathogenesis of celiac disease and the known proteins involved. Specifically, gluten peptides presented by the disease-predisposing Human Leukocyte Antigen (HLA) class II molecules, HLA-DQ2 or HLA-DQ8, activate pro-inflammatory T-cells in the inflamed intestines of patients.
Ongoing efforts to refine risk assessment methodologies in this area are driven by new findings that suggest proteins from sources other than cereals may pose a hazard to individuals with celiac disease (Peterson et al., 2019) . This AOP is created to integrate the scientific knowledge into a conceptual framework in the regulatory context.
The risk assessment strategy developed for evaluating the potential of innovative or novel proteins to induce celiac disease is regarded as a benchmark, serving as an inspiration for the broader food safety assessment of novel proteins in the food sector.

Development strategy:
EFSA launched a procurement as a preparatory work for the development of adverse outcome pathways relevant for the capacity of proteins to trigger celiac disease [3] . Specifically, a search strategy was developed and eligibility (inclusion/exclusion) criteria were defined for the screening and retrieval of relevant evidence on molecular signals of proteins to trigger celiac disease published in the scientific literature. Abstract/title screening and full-text screening were systematically framed, extracting data from the selected full text articles, and assessing the risk of bias of each publication (Bebi et al., 2023).
The aim was to develop evidence-based AOPs that outline molecular signals of proteins capable of triggering celiac disease, serving as a foundation for further AOP development. While the approach relied on systematic information retrieval, relevance screening, and critical appraisal of the data, it was only a starting point. Expert knowledge was then integrated to complement this information, highlighting key publications and providing a rationale for the finalized AOP framework. This project was also included in the OECD AOP development work plan by the Extended Advisory Group on Molecular Screening and Toxicogenomic (EAGMST) guarantying coaching support and an additional layer of internal review.

Regulatory relevance (Celiac disease):
Celiac disease may be considered as a public health problem as it increases the overall mortality risk, reduces quality of life and yields extensive negative economic consequences. Although majority of patients experienced a good and long life after the diagnosis, a subgroup may develop complications such as T-cell lymphoma (Lindfors et al., 2019; Dieterich et al., 1997).
Although Swedish epidemiological study of coeliac disease in the mid-1980s88 suggests that coeliac disease may be prevented by the early introduction of small quantities of gluten into the diet of young children, two systematic reviews and meta- analyses have concluded that the timing of gluten introduction and the duration or maintenance of breastfeeding do not influence the development of coeliac disease. The use of primitive wheat varieties (kamut, einkorn and others) or the use of oats to reduce the clinical symptoms have not been shown in proper trials (Lindfors et al., 2019).
About 20–50% of patients with coeliac disease have persistent or recurrent symptoms despite a long- term gluten- free diet, usually due to other gastrointestinal disorders (irritable bowel syndrome, lactose intolerance…) or inadvertent gluten exposure. To avoid this last one, US FDA in 2013 or EU 828/2014 enforced regulations to labelling products defining “gluten free” as less than 20 mg/kg when measured by an approved system for testing, normally gluten-analysis R5 ELISA (Mendez), as less than 20ppm is considered safe in celiac disease patients. Although there are a good range of products available, these products are often inadequately labelled, less palatable, and more expensive, causing non-adherence to a strict gluten free diet. Managing the disease involves an active effort from the patient to regulate feelings, actions and reactions during any social activity that involves food (Lindfors et al., 2019).

Overall assessment:
KER1: Formation of HLA-DQ2/8-gluten complexes leads to Co-localization of gluten-reactive adaptive T-cells with APC
- Adjacency: Adjacent
- Evidence: Moderate
- Essentiality: High
Rationale: The formation of the HLA-DQ2/8-gluten complex is a fundamental event for initiating the immune response in genetically predisposed individuals. The co-localization of gluten-reactive adaptive T cells with antigen-presenting cells (APCs) depends on the recognition of these complexes by the immune system. This relationship is essential for activating the adaptive immune system, a critical step in the development of celiac disease.
Supporting Evidence: The interaction between gluten-HLA complexes and T cells is well-documented, and co-localization with APCs is required for T-cell activation (Sollid, 2002; van de Wal et al., 1999).
KER2: Generation of gluten-reactive and TG2-reactive B cell receptors leads to Co-localization of gluten-reactive adaptive T-cells with APC
- Adjacency: Adjacent
- Evidence: Moderate
- Essentiality: High
Rationale: The generation of gluten-reactive and TG2-reactive B cell receptors facilitates the production of antibodies that contribute to the autoimmune response in celiac disease. While the direct influence on T-cell co-localization is less clear, the B-cell receptor generation is part of the broader immune response, influencing the progression of celiac disease. The co-localization of T-cells with APCs is indirectly impacted by the production of antibodies and antigen presentation.
Supporting Evidence: While there is strong evidence for the generation of gluten-reactive B cells, the direct relationship with T-cell co-localization has moderate support, but it is still considered relevant for the disease process (Kagnoff, 2007).
KER3: Generation of gluten-reactive T cell receptors leads to Co-localization of gluten-reactive adaptive T-cells with APC
- Adjacency: Adjacent
- Evidence: Moderate
- Essentiality: High
Rationale: Gluten-reactive TCR generation is a critical early event in the immune response to gluten. Once these TCRs are generated, the T-cells are able to recognize gluten peptides presented by APCs, facilitating their co-localization. This step is essential for initiating the adaptive immune response, a key event in the pathogenesis of celiac disease.
Supporting Evidence: There is strong evidence for the role of gluten-reactive TCRs in initiating immune responses, and their interaction with APCs is fundamental for the disease process (Jabri & Sollid, 2017).
KER4: Co-localization of gluten-reactive adaptive T-cells with APC leads to Activation of the innate immune response
- Adjacency: Adjacent
- Evidence: Moderate
- Essentiality: High
Rationale: The co-localization of gluten-reactive T-cells with APCs activates the adaptive immune system, which in turn triggers innate immune pathways. Activation of the innate immune response amplifies the overall immune reaction, driving inflammation and tissue damage seen in celiac disease. Without this co-localization, the full immune activation needed for disease progression would not occur.
Supporting Evidence: Studies indicate that activation of adaptive T-cells by APCs is tightly linked to subsequent activation of innate immune pathways (Lundin et al., 1993; Anderson et al., 2011).
KER5: Activation of the innate immune response leads to Activation of gluten-reactive CD4+ T cells
- Adjacency: Adjacent
- Evidence: Moderate
- Essentiality: High
Rationale: The innate immune response plays a pivotal role in amplifying the activation of gluten-reactive CD4+ T cells, which is essential for driving the adaptive immune response in celiac disease. This relationship is critical because it ensures that the immune system's inflammatory reaction is properly mediated and directed toward the intestines.
Supporting Evidence: The innate immune system is known to activate CD4+ T cells in response to antigenic stimulation, further promoting the inflammatory cascade in celiac disease.
KER6: Activation of gluten-reactive CD4+ T cells leads to Activation of gluten- and TG2-reactive B cells
- Adjacency: Adjacent
- Evidence: Moderate
- Essentiality: High
Rationale: The activation of gluten-reactive CD4+ T cells is necessary to help activate B cells that produce gluten- and TG2-specific antibodies. These antibodies are markers of disease and contribute to the autoimmune responses that drive the pathology of celiac disease. Without T-cell activation, B-cell activation cannot occur, and the autoimmune response would be incomplete.
Supporting Evidence: The interaction between activated T cells and B cells is well-established in the context of autoimmune diseases like celiac disease, where T-helper cells provide necessary signals for B cell activation (Kagnoff, 2007).
KER7: Activation of gluten- and TG2-reactive B cells leads to Disruption of the intestinal barrier
- Adjacency: Adjacent
- Evidence: Moderate
- Essentiality: High
Rationale: The activation of gluten- and TG2-reactive B cells results in the production of antibodies, such as anti-TG2, which play a significant role in tissue damage. This damage contributes to the disruption of the intestinal barrier, a hallmark of celiac disease. Without B-cell activation, the autoimmune-mediated intestinal damage would be less pronounced, and the disease would not progress in the same way.
Supporting Evidence: The presence of anti-TG2 antibodies and their involvement in intestinal injury is well-documented in celiac disease (Lundin et al., 1993; Green & Cellier, 2007).
KER8: Disruption of the intestinal barrier leads to Celiac Disease
- Adjacency: Adjacent
- Evidence: Moderate
- Essentiality: High
Rationale: The disruption of the intestinal barrier is the key event that allows gluten peptides and other immune activators to enter the mucosa, triggering the immune response and leading to celiac disease. This barrier disruption is essential for disease progression, as it creates the conditions for subsequent inflammation, villous atrophy, and clinical symptoms.
Supporting Evidence: The breakdown of the intestinal barrier is considered a critical step in the pathogenesis of celiac disease. Without this disruption, immune activation would be limited, and disease symptoms would not manifest (Anderson et al., 2011).

Domain of applicability:
The AOP applies specifically to humans, as celiac disease is inherently linked to the HLA-DQ2/8 genotype, which is unique to humans. The described mechanisms are particularly relevant to individuals with genetic susceptibility.

Essentiality of the key events:
MIE1: Formation of HLA-DQ2/8-gluten Complexes
Essentiality: High
Rationale: The presence of HLA-DQ2/8 is a critical requirement for the development of celiac disease. Without these alleles, individuals cannot form gluten-HLA complexes, and celiac disease does not occur. The formation of this complex is a fundamental step in initiating the immune response against gluten in genetically predisposed individuals. (Sollid, 2002; van de Wal et al., 1999)
MIE2: Generation of Gluten-Reactive T Cell Receptors
Essentiality: High
Rationale: The generation of gluten-reactive TCRs is essential for the immune system to recognize gluten peptides. This step triggers the adaptive immune response, and individuals who lack gluten-reactive TCRs are unable to develop the disease. Clinical data consistently shows the presence of these TCRs in celiac patients, which play a direct role in the disease process (Lundin et al., 1993; Dieterich et al., 1997).
MIE3: Generation of Gluten-Reactive and TG2-Reactive B Cell Receptors
Essentiality: High
Rationale: B cells with receptors for both gluten and transglutaminase 2 (TG2) play a role in the immune response of celiac disease. These B cells contribute to the production of antibodies such as anti-TG2, which are a hallmark of celiac disease. The formation of these receptors is crucial for the onset of the disease as they facilitate the autoimmune response (Kagnoff, 2007).
KE1: Co-localization of Gluten Reactive Adaptive T-cells with APCs
Essentiality: High
Rationale: Co-localization of gluten-reactive T cells with antigen-presenting cells (APCs) is essential for the activation of T cells and the subsequent immune response. This interaction is necessary for the initiation of the adaptive immune response, which drives the inflammatory processes seen in celiac disease. Without this step, the disease cannot progress.
KE2: Activation of the Innate Immune Response
Essentiality: High
Rationale: Activation of the innate immune response is crucial for amplifying the immune response in celiac disease. This step helps recruit additional immune cells to the site of inflammation and promotes further activation of adaptive immune cells. Disruption of this pathway can prevent the development of disease (Lundin et al., 1993).
KE3: Activation of Gluten-Reactive CD4+ T Cells
Essentiality: High
Rationale: The activation of gluten-reactive CD4+ T cells is central to celiac disease pathology. These T cells recognize gluten peptides and drive the autoimmune response, leading to intestinal inflammation and damage. This step is directly linked to the development of disease symptoms and is essential for disease progression (Lundin et al., 1993).
KE4: Activation of Gluten- and TG2-Reactive B Cells
Essentiality: High
Rationale: The activation of gluten- and TG2-reactive B cells leads to the production of antibodies such as anti-TG2 and anti-gluten antibodies. These antibodies contribute to the pathological immune response in celiac disease and are markers of disease activity (Kagnoff, 2007).
KE5: Disruption of the Intestinal Barrier
Essentiality: High
Rationale: The disruption of the intestinal barrier is a key event in celiac disease and contributes to the leakage of antigens, including gluten peptides, into the intestinal mucosa. This leads to further activation of immune cells and is a critical step in disease pathogenesis. Without this disruption, the immune response would not be sufficiently activated to trigger celiac disease (Anderson et al., 2011).
AO: Celiac Disease
Essentiality: High
Rationale: Celiac disease is the adverse outcome of the AOP. It is characterized by chronic inflammation of the small intestine, leading to villous atrophy, malabsorption, and various systemic manifestations. Without the preceding key events, the disease cannot occur. Therefore, celiac disease as an outcome is directly dependent on the successful progression of the earlier KEs (Green & Cellier, 2007).

Known modulating factors:
Modulating Factor (MF) | Influence or Outcome | KER(s) involved
Gluten Load in Diet | Higher gluten intake increases antigen presentation, amplifying immune activation. | KER1, KER2, KER3, KER4
Microbiota Composition | Intestinal dysbiosis can lead to pro-inflammatory conditions that promote antigen presentation and contribute to barrier dysfunction. | KER1, KER4, KER8
Intestinal Permeability | Increased permeability allows more gluten peptides to interact with APCs, intensifying immune responses. | KER4, KER8
Nutritional Factors (e.g., Zinc, Vitamin D Deficiency) | Impairs immune regulation and epithelial integrity, exacerbating barrier disruption. | KER7, KER8
Environmental Triggers (e.g., Infections, Stress, Early Gluten Exposure) | May initiate or accelerate immune activation in genetically susceptible individuals. | KER1, KER4, KER5

Potential applications:
This AOP holds significant translational value, particularly for:
- Diagnostic development: Insights into antigen presentation and immune responses support biomarker identification (e.g., TG2 autoantibodies).
- Therapeutic strategies: Potential interventions targeting gluten processing, HLA binding, or immune modulation.
- Regulatory applications: Could support safety assessments of gluten-derived products or alternative treatments.

References:
- Anderson, R. P., Degano, P., Godkin, A. J., Jewell, D. P., & Hill, A. V. S. (2011). In vivo antigen challenge in celiac disease: A randomized controlled study comparing oat and wheat challenge. Gut, 60(3), 420–427. https://doi.org/10.1136/gut.2010.221762
- Bebi C, Urbani D, Evangelisti M, Grossi V, Russo F, Del Rio A. (2024). Outsourcing preparatory work based on a systematic literature review for the development of adverse outcome pathways (AOPs) relevant for the capacity of proteins to trigger celiac disease. EFSA Supporting publication 2024:EN-8570. doi: 10.2903/sp.efsa.2024.EN-8570.
- Dieterich W, Ehnis T, Bauer M, Donner P, Volta U, Riecken EO, Schuppan D. (1997). Identification of tissue transglutaminase as the autoantigen of celiac disease. Nat Med. 3:797-801.
- EFSA Panel on Genetically Modified Organisms (GMO), Naegeli H, Birch AN, Casacuberta J, De Schrijver A, Gralak MA, Guerche P, et al. (2017). Guidance on allergenicity assessment of genetically modified plants. EFSA Journal, 15(6):4862. doi: 10.2903/j.efsa.2017.4862.
- Green, P. H. R., & Cellier, C. (2007). Celiac disease. New England Journal of Medicine, 357(17), 1731–1743. https://doi.org/10.1056/NEJMra071600
- https://doi.org/10.3109/08916934.2012.665520
- Jabri B, Sollid LM. T Cells in Celiac Disease. J Immunol. 2017 Apr 15;198(8):3005-3014. doi: 10.4049/jimmunol.1601693. PMID: 28373482; PMCID: PMC5426360.
- Kagnoff, M. F. (2007). Celiac disease: Pathogenesis of a model immunogenetic disease. Journal of Clinical Investigation, 117(1), 41–49. https://doi.org/10.1172/JCI30253
- Lundin, K. E. A., Scott, H., Hansen, T., Paulsen, G., Halstensen, T. S., Fausa, O., ... & Sollid, L. M. (1993). Gliadin-specific, HLA-DQ2-restricted T cells isolated from the small intestinal mucosa of celiac disease patients. Journal of Experimental Medicine, 178(1), 187–196. https://doi.org/10.1084/jem.178.1.18
- Petersen J, Ciacchi L, Tran MT, Loh KL, Kooy-Winkelaar Y, Croft NP, Hardy MY, Chen Z, McCluskey J, Anderson RP, Purcell AW, Tye-Din JA, Koning F, Reid HH, Rossjohn J. (2020). T cell receptor cross-reactivity between gliadin and bacterial peptides in celiac disease. Nature Structural & Molecular Biology, 27: 49–61. doi: 10.1038/s41594-019-0354-z
- Sollid, L. M. (2002). Coeliac disease: Dissecting a complex inflammatory disorder. Nature Reviews Immunology, 2(9), 647–655. https://doi.org/10.1038/nri885
- van de Wal, Y., Kooy, Y. M., van Veelen, P. A., Peña, S. A., Mearin, M. L., Molberg, Ø., ... & Koning, F. (1999). Small intestinal T cells of celiac disease patients recognize a natural pepsin fragment of gliadin. Proceedings of the National Academy of Sciences, 96(11), 12005–12010. https://doi.org/10.1073/pnas.96.22.12005